Engineering strategy for efficient glutamate production in C
RuBisCO-based CO2 fixation improves glutamate production in Corynebacterium glutamicum
. Aiying Wei, et al. Front Bioeng Biotechnol. 2026 Feb 27;14(NA). PMC12982323, F1

Engineering strategy for efficient glutamate production in C. glutamicum aided by heterologous PRK–RuBisCO pathway. Optimization of metabolic pathways: Blue lines denote targeted gene knockouts in two distinct combinations (i) Δgap, ΔgapX and Δzwf (ii) Δpgk and Δzwf. Green lines indicate introduction of the heterologous RuBisCO pathway. Promoter optimization: Plasmid-based screening was conducted to identify optimal promoters driving cbbLS and prk expression. Adaptive laboratory evolution (ALE): Engineered strains were serially cultured under varying CO2 concentrations to restore growth and enhance key enzyme activities
